MNXR133423: phospholipase C

Reaction: O-phospho-L-serine + 2 H(+) + 1,2-Diacyl-sn-glycerol = Phosphatidylserine + H2O
Mass and charge balanced.
Compounds:
- O-phospho-L-serine (MNXM1094062; chebi:57524), C3H6NO6P, charge -2, SMILES [NH3+][C@@H](COP(=O)([O-])[O-])C(=O)[O-]
- H(+) (MNXM1; mnx:PROTON), H, charge 1, SMILES [H+]
- 1,2-Diacyl-sn-glycerol (MNXM738563; sabiorkM:2130), C5H6O5*2, charge 0, SMILES [*]C(=O)OCC(CO)OC([*])=O
- Phosphatidylserine (MNXM732659; sabiorkM:6327), C8H12NO10P*2, charge 0, SMILES [*]C(=O)OCC(COP(=O)(O)OCC(N)C(=O)O)OC([*])=O
- H2O (WATER; mnx:WATER), H2O, charge 0, SMILES [H]O[H]
EC numbers: 3.1.4.3 (phospholipase C)

The same reaction in each source database:
- SABIO-RK 7688: H2O + Phosphatidylserine = 1,2-Diacyl-sn-glycerol + O-Phospho-L-serine
